A KEGG reference pathway (all organisms)

Reaction sequence 1
1) Acetyl-CoA <=> Acetoacetyl-CoA. Reaction R00238: 2 Acetyl-CoA <=> CoA + Acetoacetyl-CoA [EC 2.3.1.16, 2.3.1.9]. Catalysed by acetyl-CoA C-acetyltransferase (ACAT, atoB, K00626). Genes: human ACAT1, ACAT2; budding yeast ERG10; Arabidopsis AACT1, ACAT2; E. coli atoB, yqeF.
2) Acetoacetyl-CoA + Acetyl-CoA => (S)-3-Hydroxy-3-methylglutaryl-CoA. Reaction R01978: (S)-3-Hydroxy-3-methylglutaryl-CoA + CoA <=> Acetyl-CoA + H2O + Acetoacetyl-CoA [EC 2.3.3.10]. Catalysed by hydroxymethylglutaryl-CoA synthase (HMGCS, K01641). Genes: human HMGCS1, HMGCS2; budding yeast ERG13; Arabidopsis HMGS.
3) (S)-3-Hydroxy-3-methylglutaryl-CoA => Acetoacetate + Acetyl-CoA. Reaction R01360: (S)-3-Hydroxy-3-methylglutaryl-CoA <=> Acetyl-CoA + Acetoacetate [EC 4.1.3.4]. Catalysed by hydroxymethylglutaryl-CoA lyase (HMGCL, hmgL, K01640). Genes: human HMGCL, HMGCLL1; Arabidopsis AT2G26800.
4) Acetoacetate <=> (R)-3-Hydroxybutanoate. Reaction R01361: (R)-3-Hydroxybutanoate + NAD+ <=> Acetoacetate + NADH + H+ [EC 1.1.1.30]. Catalysed by 3-hydroxybutyrate dehydrogenase (BDH1, bdhA, K00019). Genes: human BDH2, BDH1.
5) From the product of step 3: Acetoacetate => Acetone. Reaction R01366: Acetoacetate <=> Acetone + CO2 [EC 4.1.1.4]. Catalysed by acetoacetate decarboxylase (adc, K01574).

Reaction sequence 2
1) L-Glutamate => 4-Aminobutanoate. Reaction R00261: L-Glutamate <=> 4-Aminobutanoate + CO2 [EC 4.1.1.15]. Catalysed by glutamate decarboxylase (gadB, gadA, K01580). Genes: human GAD1, GAD2; budding yeast GAD1; Arabidopsis GAD2, GAD3, GAD4, GAD5, GAD; E. coli gadB, gadA.
2) 4-Aminobutanoate <=> Succinate semialdehyde. Reaction R01648: 4-Aminobutanoate + 2-Oxoglutarate <=> Succinate semialdehyde + L-Glutamate [EC 2.6.1.19]. Catalysed by 4-aminobutyrate aminotransferase (puuE, K00823); 4-aminobutyrate aminotransferase / (S)-3-amino-2-methylpropionate transaminase / 5-aminovalerate transaminase (gabT, K07250); 4-aminobutyrate aminotransferase / (S)-3-amino-2-methylpropionate transaminase (ABAT, K13524); 5-aminovalerate/4-aminobutyrate aminotransferase (davT, gabT, K14268). Genes: human ABAT; budding yeast UGA1; E. coli puuE, gabT. Alternatively: Reaction R10178: 4-Aminobutanoate + Pyruvate <=> Succinate semialdehyde + L-Alanine [EC 2.6.1.96]. Catalysed by 4-aminobutyrate---pyruvate transaminase (POP2, K16871). Genes: Arabidopsis POP2.
3) Succinate semialdehyde => Succinate. Reaction R00713: Succinate semialdehyde + NAD+ + H2O <=> Succinate + NADH + H+ [EC 1.2.1.16, 1.2.1.24]. Catalysed by succinate-semialdehyde dehydrogenase / glutarate-semialdehyde dehydrogenase (gabD, K00135); succinate-semialdehyde dehydrogenase (ALDH5A1, K00139); succinate-semialdehyde dehydrogenase (sad, K08324); succinate-semialdehyde dehydrogenase, mitochondrial (SSADH, K17761). Genes: human ALDH5A1; budding yeast UGA2; Arabidopsis ALDH5F1; E. coli gabD, sad. Alternatively: Reaction R00714: Succinate semialdehyde + NADP+ + H2O <=> Succinate + NADPH + H+ [EC 1.2.1.16, 1.2.1.79]. Catalysed by succinate-semialdehyde dehydrogenase / glutarate-semialdehyde dehydrogenase (gabD, K00135); succinate-semialdehyde dehydrogenase (sad, K08324). Genes: budding yeast UGA2; E. coli gabD, sad.

Further reactions
  Acetoacetyl-CoA => Acetoacetate. Reaction R01358: Acetoacetyl-CoA + H2O <=> Acetoacetate + CoA [EC 3.1.2.11]. Enzyme: acetoacetyl-CoA hydrolase.
  Acetoacetate <=> Acetoacetyl-CoA. Reaction R00410: Succinyl-CoA + Acetoacetate <=> Succinate + Acetoacetyl-CoA [EC 2.8.3.5]. Catalysed by 3-oxoacid CoA-transferase (OXCT, K01027); 3-oxoacid CoA-transferase subunit A (scoA, K01028); 3-oxoacid CoA-transferase subunit B (scoB, K01029). Genes: human OXCT1, OXCT2.
  Acetoacetyl-CoA <=> Acetoacetate. Reaction R01359: Acetoacetyl-CoA + Acetate <=> Acetoacetate + Acetyl-CoA [EC 2.8.3.8]. Catalysed by acetate CoA/acetoacetate CoA-transferase alpha subunit (atoD, K01034); acetate CoA/acetoacetate CoA-transferase beta subunit (atoA, K01035); acetate CoA-transferase (ydiF, K19709). Genes: E. coli atoD, atoA, ydiF.
  Acetoacetate => Acetoacetyl-CoA. Reaction R01357: ATP + Acetoacetate + CoA <=> AMP + Diphosphate + Acetoacetyl-CoA [EC 6.2.1.16]. Catalysed by acetoacetyl-CoA synthetase (AACS, acsA, K01907). Genes: human AACS.
  Acetone <=> Propan-2-ol. Reaction R01550: Acetone + NADPH + H+ <=> Propan-2-ol + NADP+ [EC 1.1.1.80]. Catalysed by isopropanol dehydrogenase (NADP+) (adh, K23259).
  Propan-2-ol <=> Acetone. Reaction R10703: Propan-2-ol + NAD+ <=> Acetone + NADH + H+ [EC 1.1.1.-]. Catalysed by alcohol dehydrogenase (adh2, K18369); alcohol dehydrogenase (adh3, K18370); NAD+-dependent secondary alcohol dehydrogenase Adh1 (adh1, K18382).
  Acetone => Methyl acetate. Reaction R10704: Acetone + NADPH + H+ + Oxygen <=> Methyl acetate + NADP+ + H2O [EC 1.14.13.226]. Catalysed by acetone monooxygenase (methyl acetate-forming) (acmA, K18371).
  Methyl acetate => Methanol. Reaction R10705: Methyl acetate + H2O <=> Acetate + Methanol [EC 3.1.1.114]. Catalysed by methyl acetate hydrolase (acmB, K18372).
  Succinate <=> Fumarate. Reaction R02164: Quinone + Succinate <=> Hydroquinone + Fumarate [EC 1.3.5.1]. Catalysed by succinate dehydrogenase flavoprotein subunit (frdA, fdrA, K00233); succinate dehydrogenase flavoprotein subunit (sdhA, frdA, K00239); succinate dehydrogenase iron-sulfur subunit (sdhB, frdB, K00240); succinate dehydrogenase cytochrome b subunit (sdhC, frdC, K00241); succinate dehydrogenase membrane anchor subunit (sdhD, frdD, K00242); succinate dehydrogenase flavoprotein subunit (frdA, K00244); succinate dehydrogenase iron-sulfur subunit (frdB, K00245); succinate dehydrogenase subunit C (frdC, K00246); succinate dehydrogenase subunit D (frdD, K00247); succinate dehydrogenase subunit D (sdhD, frdD, K18859); succinate dehydrogenase subunit D (sdhD, frdD, K18860); succinate dehydrogenase iron-sulfur subunit (frdB, fdrB, K25995); succinate dehydrogenase subunit C (frdC, fdrC, K25996). Genes: E. coli sdhA, sdhB, sdhC, sdhD, frdA, frdB, frdC, frdD.
  Fumarate <=> Succinate. Reaction R13137: Succinate + 2 Ferricytochrome c <=> Fumarate + 2 Ferrocytochrome c [EC 1.3.2.4]. Catalysed by fumarate reductase (cytochrome) (fccA, fcc3, K26318).
  (R)-Malate <=> Pyruvate. Reaction R00215: (R)-Malate + NAD+ <=> Pyruvate + CO2 + NADH + H+ [EC 1.1.1.83]. Catalysed by tartrate dehydrogenase/decarboxylase / D-malate dehydrogenase (ttuC, dmlA, K07246). Genes: E. coli dmlA.
  Pyruvate => Acetyl-CoA. Reaction R00212: Acetyl-CoA + Formate <=> CoA + Pyruvate [EC 2.3.1.54]. Catalysed by formate C-acetyltransferase (pflD, K00656). Genes: E. coli pflB, tdcE.
  Pyruvate => (S)-2-Acetolactate. Reaction R00226: (S)-2-Acetolactate + CO2 <=> 2 Pyruvate [EC 2.2.1.6]. Catalysed by acetolactate synthase I/II/III large subunit (ilvB, ilvG, K01652); acetolactate synthase I/III small subunit (ilvH, ilvN, K01653); acetolactate synthase II small subunit (ilvM, K11258). Genes: budding yeast ILV2, ILV6; Arabidopsis CSR1, AT2G31810, VAT1; E. coli ilvI, ilvB, ilvH, ilvN, ilvM.
  (S)-2-Acetolactate => (R)-Acetoin. Reaction R02948: (S)-2-Acetolactate <=> (R)-Acetoin + CO2 [EC 4.1.1.5]. Catalysed by acetolactate decarboxylase (alsD, budA, K01575).
  (R)-Acetoin <=> (R,R)-Butane-2,3-diol. Reaction R02946: (R,R)-Butane-2,3-diol + NAD+ <=> (R)-Acetoin + NADH + H+ [EC 1.1.1.4]. Catalysed by (R,R)-butanediol dehydrogenase / meso-butanediol dehydrogenase / diacetyl reductase (BDH, butB, K00004); meso-butanediol dehydrogenase / (S,S)-butanediol dehydrogenase / diacetyl reductase (butA, budC, K03366); alcohol / (R,R)-butanediol / aldehyde dehydrogenase (adh, K28615). Genes: budding yeast BDH1, BDH2.
  Links (S)-2-Acetolactate and Diacetyl. Reaction R10506: (S)-2-Acetolactate + Acceptor <=> Diacetyl + CO2 + Reduced acceptor. Non-enzymatic.
  Diacetyl => (R)-Acetoin. Reaction R02855: (R)-Acetoin + NAD+ <=> Diacetyl + NADH + H+ [EC 1.1.1.303]. Catalysed by (R,R)-butanediol dehydrogenase / meso-butanediol dehydrogenase / diacetyl reductase (BDH, butB, K00004); meso-butanediol dehydrogenase / (S,S)-butanediol dehydrogenase / diacetyl reductase (butA, budC, K03366). Genes: budding yeast BDH1, BDH2.
  Diacetyl => (S)-Acetoin. Reaction R09078: Diacetyl + NADH + H+ <=> (S)-Acetoin + NAD+ [EC 1.1.1.304]. Catalysed by meso-butanediol dehydrogenase / (S,S)-butanediol dehydrogenase / diacetyl reductase (butA, budC, K03366); meso-butanediol dehydrogenase / (S,S)-butanediol dehydrogenase / diacetyl reductase (budC, K18009).
  (S)-Acetoin <=> (R)-Acetoin. Reaction R02949: (R)-Acetoin <=> (S)-Acetoin [EC 5.1.2.4]. Enzyme: acetoin racemase.
  (S)-Acetoin <=> (S,S)-Butane-2,3-diol. Reaction R03707: (S,S)-Butane-2,3-diol + NAD+ <=> (S)-Acetoin + NADH + H+ [EC 1.1.1.76]. Catalysed by meso-butanediol dehydrogenase / (S,S)-butanediol dehydrogenase / diacetyl reductase (butA, budC, K03366); meso-butanediol dehydrogenase / (S,S)-butanediol dehydrogenase / diacetyl reductase (budC, K18009).
  Pyruvate => Acetyl-CoA. Reaction R01196: 2 Reduced ferredoxin + Acetyl-CoA + CO2 + 2 H+ <=> 2 Oxidized ferredoxin + Pyruvate + CoA [EC 1.2.7.1, 1.2.7.11]. Catalysed by pyruvate ferredoxin oxidoreductase alpha subunit (porA, K00169); pyruvate ferredoxin oxidoreductase beta subunit (porB, K00170); pyruvate ferredoxin oxidoreductase delta subunit (porD, K00171); pyruvate ferredoxin oxidoreductase gamma subunit (porC, porG, K00172); 2-oxoglutarate/2-oxoacid ferredoxin oxidoreductase subunit alpha (korA, oorA, K00174); 2-oxoglutarate/2-oxoacid ferredoxin oxidoreductase subunit beta (korB, oorB, K00175); 2-oxoisovalerate/pyruvate ferredoxin oxidoreductase gamma subunit (vorG, porG, K00189); pyruvate-ferredoxin/flavodoxin oxidoreductase (por, nifJ, K03737). Genes: E. coli ydbK.
  Butanal => Butanoyl-CoA. Reaction R01172: Butanal + CoA + NAD+ <=> Butanoyl-CoA + NADH + H+ [EC 1.2.1.10, 1.2.1.57, 1.2.1.87]. Catalysed by acetaldehyde dehydrogenase (acetylating) (K00132); acetaldehyde dehydrogenase / alcohol dehydrogenase (adhE, K04072); acetaldehyde dehydrogenase (mhpF, K04073); acetaldehyde/propanal dehydrogenase (bphJ, xylQ, K18366). Genes: E. coli adhE, mhpF.
  Butanoyl-CoA <=> Butanoylphosphate. Reaction R01174: Butanoyl-CoA + Orthophosphate <=> CoA + Butanoylphosphate [EC 2.3.1.19]. Catalysed by phosphate butyryltransferase (ptb, K00634).
  Butanoyl-CoA => Crotonoyl-CoA. Reaction R01175: Butanoyl-CoA + FAD <=> FADH2 + Crotonoyl-CoA [EC 1.3.3.6, 1.3.8.1, 1.3.8.7, 1.3.99.-]. Catalysed by butyryl-CoA dehydrogenase (ACADS, bcd, K00248). Genes: human ACADS.
  Crotonoyl-CoA => Butanoyl-CoA. Reaction R01171: Butanoyl-CoA + NAD+ <=> Crotonoyl-CoA + NADH + H+ [EC 1.3.1.44]. Catalysed by enoyl-[acyl-carrier protein] reductase / trans-2-enoyl-CoA reductase (NAD+) (fabV, ter, K00209).
  Butanoyl-CoA <=> Butanoic acid. Reaction R01179: Butanoyl-CoA + Acetate <=> Butanoic acid + Acetyl-CoA [EC 2.8.3.8]. Catalysed by acetate CoA/acetoacetate CoA-transferase alpha subunit (atoD, K01034); acetate CoA/acetoacetate CoA-transferase beta subunit (atoA, K01035); acetate CoA-transferase (ydiF, K19709). Genes: E. coli atoD, atoA, ydiF.
  Butanoic acid => Butanoyl-CoA. Reaction R01176: ATP + Butanoic acid + CoA <=> AMP + Diphosphate + Butanoyl-CoA [EC 6.2.1.2]. Catalysed by medium-chain acyl-CoA synthetase (ACSM, K01896); acetate/butyrate---CoA ligase (AAE7, ACN1, K01913); medium-chain acyl-CoA ligase / lipoate-activating enzyme (ACSM1, LAE, K23756). Genes: human ACSM1, ACSM2A, ACSM6, ACSM4, ACSM2B, ACSM5, ACSM3; Arabidopsis AAE7.
  Butanoic acid <=> Butanoylphosphate. Reaction R01688: ATP + Butanoic acid <=> ADP + Butanoylphosphate [EC 2.7.2.7]. Catalysed by butyrate kinase (buk, K00929).
  Crotonoyl-CoA <=> (S)-3-Hydroxybutanoyl-CoA. Reaction R03026: (S)-3-Hydroxybutanoyl-CoA <=> Crotonoyl-CoA + H2O [EC 4.2.1.150, 4.2.1.17]. Catalysed by enoyl-CoA hydratase (paaF, echA, K01692); short-chain-enoyl-CoA hydratase (crt, K01715); 3-hydroxyacyl-CoA dehydrogenase / enoyl-CoA hydratase / 3-hydroxybutyryl-CoA epimerase (fadJ, K01782); 3-hydroxyacyl-CoA dehydrogenase / enoyl-CoA hydratase / 3-hydroxybutyryl-CoA epimerase / enoyl-CoA isomerase (fadB, K01825); enoyl-CoA hydratase (ECHS1, K07511); enoyl-CoA hydratase / 3-hydroxyacyl-CoA dehydrogenase / 3,2-trans-enoyl-CoA isomerase (EHHADH, K07514); enoyl-CoA hydratase / long-chain 3-hydroxyacyl-CoA dehydrogenase (HADHA, K07515). Genes: human ECHS1, EHHADH, HADHA; Arabidopsis ECHIA; E. coli paaF, fadJ, fadB.
  (S)-3-Hydroxybutanoyl-CoA <=> Acetoacetyl-CoA. Reaction R01975: (S)-3-Hydroxybutanoyl-CoA + NAD+ <=> Acetoacetyl-CoA + NADH + H+ [EC 1.1.1.35]. Catalysed by 3-hydroxyacyl-CoA dehydrogenase (HADH, K00022); 3-hydroxyacyl-CoA dehydrogenase / enoyl-CoA hydratase / 3-hydroxybutyryl-CoA epimerase (fadJ, K01782); 3-hydroxyacyl-CoA dehydrogenase / enoyl-CoA hydratase / 3-hydroxybutyryl-CoA epimerase / enoyl-CoA isomerase (fadB, K01825); enoyl-CoA hydratase / 3-hydroxyacyl-CoA dehydrogenase / 3,2-trans-enoyl-CoA isomerase (EHHADH, K07514); 3-hydroxyacyl-CoA dehydrogenase (fadN, K07516). Genes: human HADH, EHHADH; E. coli fadJ, fadB.
  (S)-3-Hydroxybutanoyl-CoA <=> Acetoacetyl-CoA. Reaction R01976: (S)-3-Hydroxybutanoyl-CoA + NADP+ <=> Acetoacetyl-CoA + NADPH + H+ [EC 1.1.1.157]. Catalysed by 3-hydroxybutyryl-CoA dehydrogenase (paaH, hbd, K00074). Genes: Arabidopsis AT3G15290; E. coli paaH.
  Reaction R03276: (S)-3-Hydroxybutanoyl-CoA <=> (R)-3-Hydroxybutanoyl-CoA [EC 5.1.2.3]. Catalysed by 3-hydroxyacyl-CoA dehydrogenase / enoyl-CoA hydratase / 3-hydroxybutyryl-CoA epimerase (fadJ, K01782); 3-hydroxyacyl-CoA dehydrogenase / enoyl-CoA hydratase / 3-hydroxybutyryl-CoA epimerase / enoyl-CoA isomerase (fadB, K01825). Genes: E. coli fadJ, fadB.
  (R)-3-Hydroxybutanoyl-CoA <=> Acetoacetyl-CoA. Reaction R01977: (R)-3-Hydroxybutanoyl-CoA + NADP+ <=> Acetoacetyl-CoA + NADPH + H+ [EC 1.1.1.36]. Catalysed by acetoacetyl-CoA reductase (phbB, K00023).
  (R)-3-Hydroxybutanoyl-CoA <=> Crotonoyl-CoA. Reaction R03027: (R)-3-Hydroxybutanoyl-CoA <=> Crotonoyl-CoA + H2O [EC 4.2.1.55]. Catalysed by 3-hydroxybutyryl-CoA dehydratase (croR, K17865).
  Crotonoyl-CoA => Butanoyl-CoA. Reaction R09738: Butanoyl-CoA + NADP+ <=> Crotonoyl-CoA + NADPH + H+ [EC 1.3.1.86]. Catalysed by crotonyl-CoA reductase (ccrA, K17829).
  (R)-3-Hydroxybutanoyl-CoA <=> Poly-beta-hydroxybutyrate. Reaction R04254: n (R)-3-Hydroxybutanoyl-CoA <=> Poly-beta-hydroxybutyrate + n CoA [EC 2.3.1.304]. Catalysed by poly[(R)-3-hydroxyalkanoate] polymerase subunit PhaC (phaC, phbC, K03821); poly[(R)-3-hydroxyalkanoate] polymerase subunit PhaE (phaE, K22881).
  Poly-beta-hydroxybutyrate <=> (R)-3-((R)-3-Hydroxybutanoyloxy)butanoate. Reaction R05118: Poly-beta-hydroxybutyrate + H2O <=> Poly[(R)-3-hydroxybutanoate]x + (R)-3-((R)-3-Hydroxybutanoyloxy)butanoate [EC 3.1.1.75]. Catalysed by poly(3-hydroxybutyrate) depolymerase (phaZ, K05973).
  (R)-3-((R)-3-Hydroxybutanoyloxy)butanoate <=> (R)-3-Hydroxybutanoate. Reaction R00048: (R)-3-((R)-3-Hydroxybutanoyloxy)butanoate + H2O <=> 2 (R)-3-Hydroxybutanoate [EC 3.1.1.22]. Catalysed by hydroxybutyrate-dimer hydrolase (K07518).
  Butanal => Butanoyl-CoA. Reaction R01173: Butanal + CoA + NADP+ <=> Butanoyl-CoA + NADPH + H+ [EC 1.2.1.57]. Enzyme: butanal dehydrogenase.
  4-Hydroxybutanoic acid <=> Succinate semialdehyde. Reaction R01644: 4-Hydroxybutanoic acid + NAD+ <=> Succinate semialdehyde + NADH + H+ [EC 1.1.1.61]. Catalysed by 4-hydroxybutyrate dehydrogenase (gbd, K00043); 4-hydroxybutyrate dehydrogenase / sulfolactaldehyde 3-reductase (yihU, K08318); 4-hydroxybutyrate dehydrogenase (4hbD, abfH, K18120). Genes: E. coli yihU.
  (R)-Malate <=> Maleic acid. Reaction R02419: (R)-Malate <=> Maleic acid + H2O [EC 4.2.1.31]. Enzyme: maleate hydratase.
  Reaction R01087: Maleic acid <=> Fumarate [EC 5.2.1.1]. Catalysed by maleate isomerase (nicE, maiA, K01799).
  Reaction R03031: Vinylacetyl-CoA <=> Crotonoyl-CoA [EC 5.3.3.3]. Catalysed by 4-hydroxybutyryl-CoA dehydratase / vinylacetyl-CoA-Delta-isomerase (abfD, K14534).
  2-Oxoglutarate => 2-Hydroxyglutarate. Reaction R03534: 2-Hydroxyglutarate + FAD <=> 2-Oxoglutarate + FADH2 [EC 1.1.99.2]. Catalysed by 2-hydroxyglutarate dehydrogenase (L2HGDH, K00109). Genes: human L2HGDH; Arabidopsis AT3G56840.
  2-Hydroxyglutarate <=> 2-Hydroxyglutaryl-CoA. Reaction R04000: Acetyl-CoA + 2-Hydroxyglutarate <=> Acetate + 2-Hydroxyglutaryl-CoA [EC 2.8.3.12]. Catalysed by glutaconate CoA-transferase, subunit A (gctA, K01039); glutaconate CoA-transferase, subunit B (gctB, K01040).
  2-Hydroxyglutaryl-CoA <=> Glutaconyl-1-CoA. Reaction R03937: Glutaconyl-1-CoA + H2O <=> 2-Hydroxyglutaryl-CoA [EC 4.2.1.-].
  Glutaconyl-1-CoA => Crotonoyl-CoA. Reaction R03028: Glutaconyl-1-CoA <=> Crotonoyl-CoA + CO2 [EC 1.3.8.6, 7.2.4.5]. Catalysed by glutaconyl-CoA decarboxylase subunit alpha (gcdA, K01615); carboxybiotin decarboxylase (madB, oadB, K20509); glutaconyl-CoA/methylmalonyl-CoA decarboxylase subunit gamma (gcdC, mmdC, K23351); glutaconyl-CoA/methylmalonyl-CoA decarboxylase subunit delta (gcdD, mmdD, K23352).
  Butanal <=> 1-Butanol. Reaction R03544: Butanal + NADH + H+ <=> 1-Butanol + NAD+ [EC 1.1.1.-]. Catalysed by butanol dehydrogenase (bdhAB, K00100).
  Butanal <=> 1-Butanol. Reaction R03545: Butanal + NADPH + H+ <=> 1-Butanol + NADP+ [EC 1.1.1.-]. Catalysed by butanol dehydrogenase (bdhAB, K00100).
  3-Butyn-1-ol => 3-Butyn-1-al. Reaction R05121: 3-Butyn-1-al + PQQH2 <=> 3-Butyn-1-ol + PQQ.
  3-Butyn-1-al => 3-Butynoate. Reaction R05119: 3-Butyn-1-al + NAD+ + H2O <=> 3-Butynoate + NADH + H+.
  3-Butynoate => Acetoacetate. Reaction R01367: Acetoacetate <=> 3-Butynoate + H2O [EC 4.2.1.27]. Enzyme: acetylenecarboxylate hydratase.
  3-Butyn-1-al => 3-Butynoate. Reaction R05120: 3-Butyn-1-al + PQQ + H2O <=> 3-Butynoate + PQQH2.
  4-Hydroxybutanoic acid <=> 4-Hydroxybutyryl-CoA. Reaction R05336: 4-Hydroxybutanoic acid + Acetyl-CoA <=> 4-Hydroxybutyryl-CoA + Acetate [EC 2.8.3.-]. Catalysed by 4-hydroxybutyrate CoA-transferase (cat2, abfT, K18122).
  4-Hydroxybutyryl-CoA <=> Crotonoyl-CoA. Reaction R10782: 4-Hydroxybutyryl-CoA <=> Crotonoyl-CoA + H2O [EC 4.2.1.120]. Catalysed by 4-hydroxybutyryl-CoA dehydratase / vinylacetyl-CoA-Delta-isomerase (abfD, K14534).
  Succinyl-CoA => Succinate semialdehyde. Reaction R09280: Succinyl-CoA + NADPH + H+ <=> Succinate semialdehyde + NADP+ + CoA [EC 1.2.1.76]. Catalysed by succinate-semialdehyde dehydrogenase (sucD, K18119).
  4-Hydroxybutanoic acid <=> Succinate semialdehyde. Reaction R09281: 4-Hydroxybutanoic acid + NADP+ <=> Succinate semialdehyde + H+ + NADPH [EC 1.1.1.-]. Catalysed by glyoxylate/succinic semialdehyde reductase (GLYR, K18121). Genes: Arabidopsis GLYR2, GLYR1.
  Succinyl-CoA <=> Succinate. Reaction R10343: Succinyl-CoA + Acetate <=> Acetyl-CoA + Succinate [EC 2.8.3.18]. Catalysed by succinyl-CoA:acetate CoA-transferase (aarC, cat1, K18118).
  meso-2,3-Butanediol <=> (S)-Acetoin. Reaction R10504: meso-2,3-Butanediol + NAD+ <=> (S)-Acetoin + NADH + H+ [EC 1.1.1.-]. Catalysed by (R,R)-butanediol dehydrogenase / meso-butanediol dehydrogenase / diacetyl reductase (BDH, butB, K00004). Genes: budding yeast BDH1, BDH2.
  meso-2,3-Butanediol <=> (R)-Acetoin. Reaction R10505: meso-2,3-Butanediol + NAD+ <=> (R)-Acetoin + NADH + H+ [EC 1.1.1.-]. Catalysed by meso-butanediol dehydrogenase / (S,S)-butanediol dehydrogenase / diacetyl reductase (butA, budC, K03366); meso-butanediol dehydrogenase / (S,S)-butanediol dehydrogenase / diacetyl reductase (budC, K18009).
  Propane => Propan-2-ol. Reaction R10702: Propane + NADH + H+ + Oxygen <=> Propan-2-ol + NAD+ + H2O [EC 1.14.13.227]. Catalysed by propane 2-monooxygenase large subunit (prmA, K18223); propane 2-monooxygenase small subunit (prmC, K18224); propane monooxygenase reductase component (prmB, K18225); propane monooxygenase coupling protein (prmD, K18226).
  Butane => 1-Butanol. Reaction R11448: Butane + NADH + H+ + Oxygen <=> 1-Butanol + NAD+ + H2O [EC 1.14.13.230]. Catalysed by butane monooxygenase alpha subunit (bmoX, K21317); butane monooxygenase beta subunit (bmoY, K21318); butane monooxygenase gamma subunit (bmoZ, K21319); butane monooxygenase reductase (bmoC, K21320); butane monooxygenase regulatory protein (bmoB, K21321); butane monooxygenase hypothetical assembly protein (bmoD, K21322).

Name of this pathway: Butanoate metabolism
KEGG reference pathway map00650
Class: Metabolism > Carbohydrate metabolism

Modules
  GABA (gamma-Aminobutyrate) shunt (M00027)
  Ketone body biosynthesis, acetyl-CoA => acetoacetate/3-hydroxybutyrate/acetone (M00088)

Related pathways
  Glycolysis / Gluconeogenesis (map00010)
  Citrate cycle (TCA cycle) (map00020)
  Alanine, aspartate and glutamate metabolism (map00250)
  Arginine and proline metabolism (map00330)
  Pyruvate metabolism (map00620)
  Vitamin B6 metabolism (map00750)
  Biosynthesis of type II polyketide backbone (map01056)

Cross-references
  GO: 0019605
